Pathway: L-histidine degradation into L-glutamate
Organism: Gillisella ampelina (strain ATCC BAA-846 / DSM 112012 / S4) (Agrobacterium vitis)

Class: Amino-acid degradation

Sub-pathway: N-formimidoyl-L-glutamate from L-histidine
Step 1 of 3: Histidine ammonia-lyase, gene hutH (Avi_5958), UniProt B9K288, EC 4.3.1.3
  L-histidine = trans-urocanate + NH4(+) [RHEA:21232]
  Location: Cytoplasm
  Evidence for the pathway: by sequence model
Step 2 of 3: Urocanate hydratase, gene hutU (Avi_5956), UniProt B9K286, EC 4.2.1.49
  4-imidazolone-5-propanoate = trans-urocanate + H2O [RHEA:13101]
  Cofactors: NAD(+)
  Location: Cytoplasm
  Evidence for the pathway: by sequence model
